Pathway generated by ingenuity pathway analysis with proteins identified as specific target antigens
Identification of target antigens of anti-endothelial cell and anti-vascular smooth muscle cell antibodies in patients with giant cell arteritis: a proteomic approach. Alexis Régent, et al. Arthritis Res Ther. 2011;13(3):R107-R107. PMC3218922, Figure 6

Pathway generated by ingenuity pathway analysis with proteins identified as specific target antigens. Solid lines indicate direct interactions. Dashed lines indicate indirect interactions. Arrows indicate stimulation. Mass spectrometry-identified proteins are depicted in grey. ACTB: actin, β; ACTG1: actin, γ1; ANXA2: annexin A2; ANXA5: annexin A5; CCT2: chaperonin containing TCP1, subunit 2 (β); DLD: dihydrolipoamide dehydrogenase; ENO1: enolase 1, α; EZR: ezrin; FABP5: fatty acid-binding protein 5; FH: fumarate hydratase; GRB2: growth factor receptor-bound protein 2; HNRNPD: heterogeneous nuclear ribonucleoprotein D; HSP90AA2: heat shock protein 90 α (cytosolic), class A member 2; HSPB1: HSPB1: heat shock 27-kDa protein 1; IL4: interleukin 4; IMPDH2: IMP (inosine 5'-monophosphate) dehydrogenase; IRS1: insulin receptor substrate 1; KHSRP: KH-type splicing regulatory protein = FUBP2; LMNA: lamin A/C; MSN: moesin; NPM1: nucleophosmin (nuclear phosphoprotein B23, numatrin); PDIA3: protein disulphide isomerase, family A, member 3; PPIA: peptidylpropyl isomerase A; PRDX3: peroxiredoxin 3; RDX: radixin; RPLPO: ribosomal protein, large, P0; SEMA4D: Sema domain, immunoglobulin domain (Ig), transmembrane domain (TM) and short cytosolic domain (semaphorin) 4D; TNF: tumour necrosis factor; TOMM40: translocase of outer mitochondrial membrane 40 homolog (yeast); TUFM: Tu translation elongation factor, mitochondrial; UGDH: UDP-glucose 6-dehydrogenase; VCL: vinculin; VDAC2: voltage-dependent anion channel 2.

Candidate Homo sapiens genes, from OCR of the figure and alias matching: PDIA3, VCL, RPLP0, ANXA2, EZR, LMNA, RDX, MSN, NPM1, HSPB1, ENO1, VDAC2, HNRNPD, TNF, ANXA5, FABP5, IL4, SEMA4D, GRB2, IMPDH2, FH, TUFM, PPIA, UGDH, PRDX3
